Air Pollutants (part 33 of 72)
Homo sapiens, Comparative Toxicogenomics Database, MeSH D000393

- [Air Pollutants results in increased abundance of Particulate Matter] which results in increased expression of LINC01564 mRNA (PMID 38156290)
- [Air Pollutants results in increased abundance of Particulate Matter] which results in increased expression of LINC01569 mRNA (PMID 38156290)
- [Air Pollutants results in increased abundance of Particulate Matter] which results in increased expression of LINC01607 mRNA (PMID 38156290)
- [Air Pollutants results in increased abundance of Particulate Matter] which results in increased expression of LINC01629 mRNA (PMID 38156290)
- [Air Pollutants results in increased abundance of Particulate Matter] which results in decreased expression of LINC01686 mRNA (PMID 38200189)
- [Air Pollutants results in increased abundance of Particulate Matter] which results in increased expression of LINC01686 mRNA (PMID 37586242)
- [Air Pollutants results in increased abundance of Particulate Matter] which results in increased expression of LINC01687 mRNA (PMID 37586242)
- [Air Pollutants results in increased abundance of Particulate Matter] which results in increased expression of LINC01730 mRNA (PMID 37586242)
- [Air Pollutants results in increased abundance of Particulate Matter] which results in decreased expression of LINC01741 mRNA (PMID 38200189)
- [Air Pollutants results in increased abundance of Particulate Matter] which results in increased expression of LINC01743 mRNA (PMID 37586242)
- [Smoke results in increased abundance of Air Pollutants] which results in increased expression of LINC01765 mRNA (PMID 38245732)
- [Air Pollutants results in increased abundance of Particulate Matter] which results in decreased expression of LINC01800 mRNA (PMID 38200189)
- [Air Pollutants results in increased abundance of Particulate Matter analog] which results in decreased expression of LINC01843 mRNA (PMID 38156290)
- [Air Pollutants results in increased abundance of Particulate Matter] which results in decreased expression of LINC01843 mRNA (PMID 38156290)
- [Air Pollutants results in increased abundance of Particulate Matter] which results in increased expression of LINC01858 mRNA (PMID 37586242)
- [Air Pollutants results in increased abundance of Particulate Matter] which affects the methylation of LINC01874 gene (PMID 35835166)
- [Air Pollutants results in increased abundance of Particulate Matter] which results in decreased expression of LINC01940 mRNA (PMID 38200189)
- [Air Pollutants results in increased abundance of Particulate Matter] which results in decreased expression of LINC02035 mRNA (PMID 37586242)
- [Air Pollutants results in increased abundance of Particulate Matter] which results in decreased expression of LINC02037 mRNA (PMID 38200189)
- [Air Pollutants results in increased abundance of Particulate Matter] which results in increased expression of LINC02099 mRNA (PMID 37586242)
- [Air Pollutants results in increased abundance of Particulate Matter] which results in decreased expression of LINC02151 mRNA (PMID 38200189)
- [Smoke results in increased abundance of Air Pollutants] which results in increased expression of LINC02166 mRNA (PMID 38245732)
- [Air Pollutants results in increased abundance of Particulate Matter] which results in increased expression of LINC02178 mRNA (PMID 38156290)
- [Air Pollutants results in increased abundance of Particulate Matter] which results in decreased expression of LINC02245 mRNA (PMID 38156290)
- [Smoke results in increased abundance of Air Pollutants] which results in increased expression of LINC02265 mRNA (PMID 38245732)
- [Air Pollutants results in increased abundance of Particulate Matter] which results in decreased expression of LINC02289 mRNA (PMID 38156290)
- [Smoke results in increased abundance of Air Pollutants] which results in decreased expression of LINC02300 mRNA (PMID 38245732)
- [Air Pollutants results in increased abundance of Particulate Matter] which results in increased expression of LINC02321 mRNA (PMID 38156290)
- [Air Pollutants results in increased abundance of Particulate Matter analog] which results in increased expression of LINC02323 mRNA (PMID 38156290)
- [Air Pollutants results in increased abundance of Particulate Matter] which results in increased expression of LINC02323 mRNA (PMID 38156290)
- [Air Pollutants results in increased abundance of Particulate Matter] which results in decreased expression of LINC02331 mRNA (PMID 38156290)
- [Smoke results in increased abundance of Air Pollutants] which results in increased expression of LINC02345 mRNA (PMID 38245732)
- [Air Pollutants results in increased abundance of Particulate Matter] which results in decreased expression of LINC02381 mRNA (PMID 37586242)
- [Air Pollutants results in increased abundance of Particulate Matter] which results in decreased expression of LINC02482 mRNA (PMID 38156290)
- [Air Pollutants results in increased abundance of Particulate Matter] which results in increased expression of LINC02609 mRNA (PMID 38156290)
- [Air Pollutants results in increased abundance of Particulate Matter analog] which results in increased expression of LINC02693 mRNA (PMID 38156290)
- [Air Pollutants results in increased abundance of Particulate Matter] which results in increased expression of LINC02693 mRNA (PMID 38156290)
- [Air Pollutants results in increased abundance of Particulate Matter] which results in increased expression of LINC02742 mRNA (PMID 38156290)
- [Air Pollutants results in increased abundance of Particulate Matter] which results in increased expression of LINC02762 mRNA (PMID 38156290)
- [Air Pollutants results in increased abundance of Particulate Matter] which results in increased expression of LINC02772 mRNA (PMID 38200189)
- [Air Pollutants results in increased abundance of Particulate Matter] which results in decreased expression of LINC02837 mRNA (PMID 38200189)
- [Air Pollutants results in increased abundance of Particulate Matter] which results in increased expression of LINC02870 mRNA (PMID 37586242)
- [Smoke results in increased abundance of Air Pollutants] which results in decreased expression of LINC02889 mRNA (PMID 38245732)
- [Air Pollutants results in increased abundance of Particulate Matter] which results in decreased expression of LINC02908 mRNA (PMID 38200189)
- [Air Pollutants results in increased abundance of Particulate Matter] which results in decreased expression of LINC02918 mRNA (PMID 38200189)
- [Air Pollutants results in increased abundance of Particulate Matter] which results in decreased expression of LINC02958 mRNA (PMID 38156290)
- [Air Pollutants results in increased abundance of Particulate Matter analog] which results in decreased expression of LINC02984 mRNA (PMID 38156290)
- [Air Pollutants results in increased abundance of Particulate Matter] which results in decreased expression of LINC02984 mRNA (PMID 38156290)
- [Smoke results in increased abundance of Air Pollutants] which results in decreased expression of LINC02984 mRNA (PMID 38245732)
- [Air Pollutants results in increased abundance of Particulate Matter] which results in decreased expression of LINC03029 mRNA (PMID 38200189)
- [Air Pollutants results in increased abundance of Particulate Matter] which results in decreased expression of LINC03063 mRNA (PMID 38156290)
- [Smoke results in increased abundance of Air Pollutants] which results in increased expression of LINC03078 mRNA (PMID 38245732)
- [Smoke results in increased abundance of Air Pollutants] which results in increased expression of LINC03086 mRNA (PMID 38245732)
- [Air Pollutants results in increased abundance of [Acrolein co-treated with methacrylaldehyde co-treated with alpha-pinene co-treated with Ozone]] which results in increased expression of LINC-PINT mRNA (PMID 32699268)
- [Air Pollutants results in increased abundance of Particulate Matter] which results in increased expression of LINC-PINT mRNA (PMID 37586242)
- [Air Pollutants results in increased abundance of Particulate Matter] which results in decreased expression of LIPA mRNA (PMID 38156290)
- [Smoke results in increased abundance of Air Pollutants] which results in decreased expression of LIPA mRNA (PMID 38245732)
- [[Coal results in increased abundance of Smoke] which results in increased abundance of Air Pollutants] which results in increased expression of LIPC mRNA (PMID 26468118)
- [Air Pollutants results in increased abundance of Ozone] which affects the expression of LIPE mRNA (PMID 35430440)
- [Air Pollutants results in increased abundance of Particulate Matter] which results in increased expression of LIPE mRNA (PMID 37586242)
- [Air Pollutants results in increased abundance of Particulate Matter analog] which results in increased expression of LIPG mRNA (PMID 38156290)
- [Air Pollutants results in increased abundance of Particulate Matter] which results in increased expression of LIPG mRNA (PMID 38156290)
- [Smoke results in increased abundance of Air Pollutants] which results in increased expression of LKAAEAR1 mRNA (PMID 38245732)
- [Air Pollutants results in increased abundance of Particulate Matter] which results in increased expression of LLGL2 mRNA (PMID 37586242)
- [Air Pollutants results in increased abundance of Ozone] which affects the expression of LLPH mRNA (PMID 35430440)
- [Air Pollutants results in increased abundance of Particulate Matter] which results in decreased expression of LLPH mRNA (PMID 37586242)
- [Air Pollutants results in increased abundance of Particulate Matter] which results in increased expression of LLPH mRNA (PMID 34015297)
- [Air Pollutants results in increased abundance of [Acrolein co-treated with methacrylaldehyde co-treated with alpha-pinene co-treated with Ozone]] which results in increased oxidation of LMAN2L mRNA (PMID 32699268)
- [Air Pollutants results in increased abundance of Ozone] which affects the expression of LMAN2L mRNA (PMID 35430440)
- [Air Pollutants results in increased abundance of Ozone] which affects the expression of LMBR1 mRNA (PMID 35430440)
- [Air Pollutants results in increased abundance of Ozone] which affects the expression of LMBR1L mRNA (PMID 35430440)
- [Air Pollutants results in increased abundance of Ozone] which affects the expression of LMBRD1 mRNA (PMID 35430440)
- [Air Pollutants results in increased abundance of Nitrogen Dioxide] which affects the methylation of LMF1 gene (PMID 29935799)
- [Air Pollutants results in increased abundance of Ozone] which affects the expression of LMF2 mRNA (PMID 35430440)
- [Air Pollutants results in increased abundance of Particulate Matter analog] which results in decreased expression of LMF2 mRNA (PMID 38156290)
- [Air Pollutants results in increased abundance of [Acrolein co-treated with methacrylaldehyde co-treated with alpha-pinene co-treated with Ozone]] which results in decreased expression of and results in increased oxidation of LMNA mRNA (PMID 32699268)
- [Air Pollutants results in increased abundance of Particulate Matter analog] which results in decreased expression of LMNA mRNA (PMID 38156290)
- [Air Pollutants results in increased abundance of Particulate Matter] which results in decreased expression of LMNA mRNA (PMID 38156290)
- [Smoke results in increased abundance of Air Pollutants] which results in increased expression of LMNA mRNA (PMID 38245732)
- [Air Pollutants results in increased abundance of [Acrolein co-treated with methacrylaldehyde co-treated with alpha-pinene co-treated with Ozone]] which results in increased oxidation of LMNB1 mRNA (PMID 32699268)
- [Air Pollutants results in increased abundance of Particulate Matter] which results in decreased expression of LMNB1 mRNA (PMID 37586242, 38156290)
- [Air Pollutants results in increased abundance of Particulate Matter] which results in increased expression of LMNTD2 mRNA (PMID 37586242)
- [Air Pollutants results in increased abundance of Particulate Matter analog] which results in increased expression of LMO4 mRNA (PMID 38156290)
- [Smoke results in increased abundance of Air Pollutants] which results in decreased expression of LMO4 mRNA (PMID 38245732)
- [Air Pollutants results in increased abundance of [Acrolein co-treated with methacrylaldehyde co-treated with alpha-pinene co-treated with Ozone]] which results in increased oxidation of LMO7 mRNA (PMID 32699268)
- [Air Pollutants results in increased abundance of Particulate Matter] which results in decreased expression of LMOD1 mRNA (PMID 38156290)
- [Air Pollutants results in increased abundance of Ozone] which affects the expression of LMTK2 mRNA (PMID 35430440)
- [Air Pollutants results in increased abundance of Particulate Matter] which results in decreased expression of LMTK3 mRNA (PMID 38156290)
- [Air Pollutants results in increased abundance of Particulate Matter] which results in increased expression of LMTK3 mRNA (PMID 37586242)
- [Air Pollutants results in increased abundance of Particulate Matter] which results in increased expression of LMX1B mRNA (PMID 37586242)
- [Smoke results in increased abundance of Air Pollutants] which results in increased expression of LNC-LBCS mRNA (PMID 38245732)
- [Air Pollutants results in increased abundance of Particulate Matter] which results in increased expression of LNCOC1 mRNA (PMID 38156290)
- [Air Pollutants results in increased abundance of Particulate Matter] which results in increased expression of LNP1 mRNA (PMID 38156290)
- [Air Pollutants results in increased abundance of [Acrolein co-treated with methacrylaldehyde co-treated with alpha-pinene co-treated with Ozone]] which results in decreased expression of LNPEP mRNA (PMID 32699268)
- [Air Pollutants results in increased abundance of Particulate Matter] which results in decreased expression of LNPK mRNA (PMID 37586242)
- [Air Pollutants results in increased abundance of Nitrogen Dioxide] which results in decreased methylation of LONP1 gene (PMID 27448387)
- [Air Pollutants results in increased abundance of Nitrogen Dioxide] which results in increased expression of LONP1 mRNA (PMID 27448387)
- [Air Pollutants results in increased abundance of Particulate Matter] which results in increased expression of LONRF1 mRNA (PMID 38156290)
- [Air Pollutants results in increased abundance of Particulate Matter] which results in increased expression of LONRF3 mRNA (PMID 37586242)
- [Air Pollutants results in increased abundance of Particulate Matter analog] which results in decreased expression of LOX mRNA (PMID 38156290)
- [Air Pollutants results in increased abundance of Particulate Matter] which results in decreased expression of LOX mRNA (PMID 37586242, 38156290)
- [Air Pollutants results in increased abundance of Particulate Matter] which affects the methylation of LOXHD1 gene (PMID 35835166)
- [Air Pollutants results in increased abundance of Particulate Matter analog] which results in decreased expression of LOXL1 mRNA (PMID 38156290)
- [Air Pollutants results in increased abundance of Particulate Matter] which results in decreased expression of LOXL1 mRNA (PMID 38156290)
- [Air Pollutants results in increased abundance of Particulate Matter] which results in decreased expression of LOXL1-AS1 mRNA (PMID 37586242)
- [Air Pollutants results in increased abundance of Ozone] which affects the methylation of LOXL2 gene (PMID 35835166)
- [Air Pollutants results in increased abundance of Particulate Matter] which results in decreased expression of LOXL2 mRNA (PMID 38156290)
- [Air Pollutants results in increased abundance of Particulate Matter analog] which results in decreased expression of LPAR1 mRNA (PMID 38156290)
- [Air Pollutants results in increased abundance of Particulate Matter] which results in decreased expression of LPAR1 mRNA (PMID 38156290)
- [Air Pollutants results in increased abundance of Ozone] which affects the expression of LPAR2 mRNA (PMID 35430440)
- [Air Pollutants results in increased abundance of Ozone] which affects the expression of LPAR6 mRNA (PMID 35430440)
- [Air Pollutants results in increased abundance of Particulate Matter] which results in decreased expression of LPAR6 mRNA (PMID 38156290)
- [Smoke results in increased abundance of Air Pollutants] which results in decreased expression of LPAR6 mRNA (PMID 38245732)
- [Air Pollutants results in increased abundance of [Acrolein co-treated with methacrylaldehyde co-treated with alpha-pinene co-treated with Ozone]] which results in increased oxidation of LPCAT1 mRNA (PMID 32699268)
- [Air Pollutants results in increased abundance of Particulate Matter] which results in decreased expression of LPCAT1 mRNA (PMID 38156290)
- [Air Pollutants results in increased abundance of Ozone] which affects the expression of LPCAT2 mRNA (PMID 35430440)
- [Air Pollutants results in increased abundance of Particulate Matter] which results in decreased expression of LPCAT3 mRNA (PMID 38156290)
- [Air Pollutants results in increased abundance of Ozone] which affects the expression of LPIN1 mRNA (PMID 35430440)
- [Air Pollutants results in increased abundance of Particulate Matter analog] which results in decreased expression of LPIN1 mRNA (PMID 38156290)
- [Air Pollutants results in increased abundance of Particulate Matter] which results in decreased expression of LPIN1 mRNA (PMID 38156290)
- [Air Pollutants results in increased abundance of Particulate Matter] which results in increased expression of LPIN3 mRNA (PMID 37586242)
- [Air Pollutants results in increased abundance of Particulate Matter] which results in decreased expression of LPL mRNA (PMID 38156290)
- [Air Pollutants results in increased abundance of Ozone] which affects the expression of LPP mRNA (PMID 35430440)
- [Air Pollutants results in increased abundance of Particulate Matter] which results in decreased expression of LPP-AS2 mRNA (PMID 38156290)
- [Air Pollutants results in increased abundance of Ozone] which affects the expression of LPXN mRNA (PMID 35430440)
- [Air Pollutants results in increased abundance of Particulate Matter analog] which results in decreased expression of LRATD1 mRNA (PMID 38156290)
- [Air Pollutants results in increased abundance of Particulate Matter] which results in decreased expression of LRATD1 mRNA (PMID 38156290)
- [Smoke results in increased abundance of Air Pollutants] which results in increased expression of LRATD1 mRNA (PMID 38245732)
- [Air Pollutants results in increased abundance of Particulate Matter analog] which results in increased expression of LRATD2 mRNA (PMID 38156290)
- [Air Pollutants results in increased abundance of Particulate Matter] which results in increased expression of LRATD2 mRNA (PMID 38156290)
- [Air Pollutants results in increased abundance of [Acrolein co-treated with methacrylaldehyde co-treated with alpha-pinene co-treated with Ozone]] which affects the expression of and affects the oxidation of LRBA mRNA (PMID 32699268)
- [Air Pollutants results in increased abundance of Particulate Matter] which results in decreased expression of LRCH2 mRNA (PMID 37586242)
- [Air Pollutants results in increased abundance of Ozone] which affects the expression of LRCH4 mRNA (PMID 35430440)
- [Air Pollutants results in increased abundance of Particulate Matter] which results in decreased expression of LRCH4 mRNA (PMID 38156290)
- [Air Pollutants results in increased abundance of Ozone] which affects the expression of LRFN1 mRNA (PMID 35430440)
- [Air Pollutants results in increased abundance of Particulate Matter] which results in increased expression of LRFN1 mRNA (PMID 37586242)
- [Air Pollutants results in increased abundance of Particulate Matter analog] which results in decreased expression of LRFN4 mRNA (PMID 38156290)
- [Air Pollutants results in increased abundance of Particulate Matter] which results in decreased expression of LRFN4 mRNA (PMID 38156290)
- [Air Pollutants results in increased abundance of Particulate Matter] which results in decreased expression of LRG1 mRNA (PMID 38156290)
- [Air Pollutants results in increased abundance of Particulate Matter] which results in decreased expression of LRIF1 mRNA (PMID 37586242)
- [Air Pollutants results in increased abundance of Particulate Matter] which results in increased expression of LRIF1 mRNA (PMID 38156290)
- [[Coal results in increased abundance of Smoke] which results in increased abundance of Air Pollutants] which results in decreased expression of LRIF1 mRNA (PMID 26468118)
- [[Coal results in increased abundance of Smoke] which results in increased abundance of Air Pollutants] which results in increased expression of LRIG1 mRNA (PMID 26468118)
- [Air Pollutants results in increased abundance of Ozone] which affects the expression of LRIG2 mRNA (PMID 35430440)
- [Smoke results in increased abundance of Air Pollutants] which results in decreased expression of LRIG2 mRNA (PMID 38245732)
- [Air Pollutants results in increased abundance of Particulate Matter] which results in decreased expression of LRIG3 mRNA (PMID 37586242)
- [Air Pollutants results in increased abundance of Particulate Matter analog] which results in decreased expression of LRP1 mRNA (PMID 38156290)
- [Air Pollutants results in increased abundance of Particulate Matter] which results in decreased expression of LRP1 mRNA (PMID 38156290)
- [Air Pollutants results in increased abundance of Particulate Matter] which results in increased expression of LRP1 mRNA (PMID 37586242)
- [Air Pollutants results in increased abundance of Ozone] which affects the expression of LRP10 mRNA (PMID 35430440)
- [Air Pollutants results in increased abundance of Particulate Matter] which results in decreased expression of LRP11 mRNA (PMID 37586242)
- [Air Pollutants results in increased abundance of Particulate Matter] which results in decreased expression of LRP12 mRNA (PMID 37586242)
- [Air Pollutants results in increased abundance of Particulate Matter] which results in decreased expression of LRP4-AS1 mRNA (PMID 38156290)
- [Air Pollutants results in increased abundance of Particulate Matter] which results in increased expression of LRP5 mRNA (PMID 37586242)
- [Air Pollutants results in increased abundance of Particulate Matter analog] which results in increased expression of LRP8 mRNA (PMID 38156290)
- [Air Pollutants results in increased abundance of Particulate Matter] which results in decreased expression of LRP8 mRNA (PMID 37586242)
- [Air Pollutants results in increased abundance of Particulate Matter] which results in increased expression of LRP8 mRNA (PMID 38156290)
- [Air Pollutants results in increased abundance of Particulate Matter] which results in decreased expression of LRPAP1 mRNA (PMID 37586242)
- [Air Pollutants results in increased abundance of [Acrolein co-treated with methacrylaldehyde co-treated with alpha-pinene co-treated with Ozone]] which results in increased expression of LRPPRC mRNA (PMID 32699268)
- [Air Pollutants results in increased abundance of Particulate Matter] which results in decreased expression of LRR1 mRNA (PMID 37586242)
- [Smoke results in increased abundance of Air Pollutants] which results in increased expression of LRRC10B mRNA (PMID 38245732)
- [Air Pollutants results in increased abundance of Ozone] which affects the expression of LRRC14 mRNA (PMID 35430440)
- [Smoke results in increased abundance of Air Pollutants] which results in increased expression of LRRC18 mRNA (PMID 38245732)
- [Air Pollutants results in increased abundance of Particulate Matter] which results in decreased expression of LRRC20 mRNA (PMID 38156290)
- [Smoke results in increased abundance of Air Pollutants] which results in increased expression of LRRC23 mRNA (PMID 38245732)
- [Air Pollutants results in increased abundance of Particulate Matter] which results in decreased expression of LRRC26 mRNA (PMID 38200189)
- [Smoke results in increased abundance of Air Pollutants] which results in increased expression of LRRC26 mRNA (PMID 38245732)
- [Air Pollutants results in increased abundance of Particulate Matter] which results in decreased expression of LRRC34 mRNA (PMID 37586242)
- [[Coal results in increased abundance of Smoke] which results in increased abundance of Air Pollutants] which results in increased expression of LRRC34 mRNA (PMID 26468118)
- [Smoke results in increased abundance of Air Pollutants] which results in increased expression of LRRC34 mRNA (PMID 38245732)
- [Smoke results in increased abundance of Air Pollutants] which results in increased expression of LRRC37A2 mRNA (PMID 38245732)
- [Air Pollutants results in increased abundance of Particulate Matter] which results in increased expression of LRRC37A3 mRNA (PMID 38156290)
- [[Coal results in increased abundance of Smoke] which results in increased abundance of Air Pollutants] which results in decreased expression of LRRC37A3 mRNA (PMID 26468118)
- [Air Pollutants results in increased abundance of Particulate Matter] which results in increased expression of LRRC37A4P mRNA (PMID 37586242)
- [Air Pollutants results in increased abundance of Particulate Matter] which results in decreased expression of LRRC37A6P mRNA (PMID 38200189)
- [Air Pollutants results in increased abundance of Particulate Matter] which results in increased expression of LRRC37B mRNA (PMID 38156290)
- [Air Pollutants results in increased abundance of Particulate Matter] which results in decreased expression of LRRC4 mRNA (PMID 34015297)
- [Air Pollutants results in increased abundance of Particulate Matter] which results in decreased expression of LRRC40 mRNA (PMID 37586242)
- [[Coal results in increased abundance of Smoke] which results in increased abundance of Air Pollutants] which results in decreased expression of LRRC40 mRNA (PMID 26468118)
- [Air Pollutants results in increased abundance of [Acrolein co-treated with methacrylaldehyde co-treated with alpha-pinene co-treated with Ozone]] which results in increased oxidation of LRRC41 mRNA (PMID 32699268)
- [Smoke results in increased abundance of Air Pollutants] which results in increased expression of LRRC43 mRNA (PMID 38245732)
- [Air Pollutants results in increased abundance of Particulate Matter analog] which results in decreased expression of LRRC45 mRNA (PMID 38156290)
- [Air Pollutants results in increased abundance of Particulate Matter] which results in decreased expression of LRRC45 mRNA (PMID 38156290)
- [Smoke results in increased abundance of Air Pollutants] which results in increased expression of LRRC46 mRNA (PMID 38245732)
- [Air Pollutants results in increased abundance of Particulate Matter] which results in decreased expression of LRRC47 mRNA (PMID 37586242)
- [Air Pollutants results in increased abundance of Particulate Matter] which results in decreased expression of LRRC49 mRNA (PMID 37586242)
- [Smoke results in increased abundance of Air Pollutants] which results in increased expression of LRRC51 mRNA (PMID 38245732)
- [Air Pollutants results in increased abundance of Particulate Matter] which results in decreased expression of LRRC52 mRNA (PMID 37586242)
- [Smoke results in increased abundance of Air Pollutants] which results in increased expression of LRRC56 mRNA (PMID 38245732)
- [Air Pollutants results in increased abundance of Particulate Matter] which results in decreased expression of LRRC57 mRNA (PMID 37586242)
- [Air Pollutants results in increased abundance of [Acrolein co-treated with methacrylaldehyde co-treated with alpha-pinene co-treated with Ozone]] which results in decreased expression of LRRC58 mRNA (PMID 32699268)
- [Air Pollutants results in increased abundance of Particulate Matter analog] which results in increased expression of LRRC61 mRNA (PMID 38156290)
- [Air Pollutants results in increased abundance of Particulate Matter] which results in increased expression of LRRC61 mRNA (PMID 38156290)
- [Smoke results in increased abundance of Air Pollutants] which results in increased expression of LRRC61 mRNA (PMID 38245732)
- [Smoke results in increased abundance of Air Pollutants] which results in increased expression of LRRC71 mRNA (PMID 38245732)
- [Smoke results in increased abundance of Air Pollutants] which results in increased expression of LRRC73 mRNA (PMID 38245732)
- [Air Pollutants results in increased abundance of Particulate Matter] which results in increased expression of LRRC75B mRNA (PMID 38156290)
- [Air Pollutants results in increased abundance of [Acrolein co-treated with methacrylaldehyde co-treated with alpha-pinene co-treated with Ozone]] which results in decreased expression of LRRC8B mRNA (PMID 32699268)
- [Air Pollutants results in increased abundance of Ozone] which affects the expression of LRRC8D mRNA (PMID 35430440)
- [Air Pollutants results in increased abundance of [Acrolein co-treated with methacrylaldehyde co-treated with alpha-pinene co-treated with Ozone]] which results in decreased expression of LRRFIP1 mRNA (PMID 32699268)
- [Air Pollutants results in increased abundance of Ozone] which affects the expression of LRRFIP1 mRNA (PMID 35430440)
- [Smoke results in increased abundance of Air Pollutants] which results in increased expression of LRRIQ1 mRNA (PMID 38245732)
- [Air Pollutants results in increased abundance of Particulate Matter] which results in decreased expression of LRRN3 mRNA (PMID 37586242)
- [Air Pollutants results in increased abundance of Particulate Matter] which results in increased expression of LRRN4 mRNA (PMID 37586242)
- [Air Pollutants results in increased abundance of Particulate Matter] which results in increased expression of LRTM2 mRNA (PMID 37586242)
- [Air Pollutants results in increased abundance of [Acrolein co-treated with methacrylaldehyde co-treated with alpha-pinene co-treated with Ozone]] which results in increased expression of LRTOMT mRNA (PMID 32699268)
- [Air Pollutants results in increased abundance of Ozone] which affects the expression of LRTOMT mRNA (PMID 35430440)
- [Air Pollutants results in increased abundance of Ozone] which affects the expression of LRWD1 mRNA (PMID 35430440)
